MNXR187403: reaction in the MetaNetX namespace

Reaction: Inorganic-Compounds (MNXM1101125) [side 1] = Inorganic-Compounds (MNXM1101125) [side 2]
Mass and charge balanced. Transport between compartments.
Compounds:
- Inorganic-Compounds (MNXM1101125; seedM:cpd36968)

The same reaction in each source database:
- ModelSEED rxn47360: Inorganic-Compounds [inside] = Inorganic-Compounds [outside]
